isosafrole
Larus argentatus, Comparative Toxicogenomics Database, MeSH C015959

Isosafrole results in increased expression of protein:
- CYP1A (PMID 11544144)
